branched-chain-amino-acid transaminase
EC 2.6.1.42
Class: Transferases > Transferring nitrogenous groups > Transaminases
Systematic name: branched-chain-amino-acid:2-oxoglutarate aminotransferase
Also called: transaminase B; branched-chain amino acid aminotransferase; branched-chain amino acid-glutamate transaminase; branched-chain aminotransferase; L-branched chain amino acid aminotransferase; glutamate-branched-chain amino acid transaminase

Reaction
  L-leucine + 2-oxoglutarate = 4-methyl-2-oxopentanoate + L-glutamate

Reactions in KEGG
  L-Valine + 2-Oxoglutarate <=> 3-Methyl-2-oxobutanoic acid + L-Glutamate (R01214)
  L-Isoleucine + 2-Oxoglutarate <=> (S)-3-Methyl-2-oxopentanoic acid + L-Glutamate (R02199)
  (S)-2-Aminobutanoate + 2-Oxoglutarate <=> 2-Oxobutanoate + L-Glutamate (R10991)
  L-Leucine + 2-Oxoglutarate <=> 4-Methyl-2-oxopentanoate + L-Glutamate (R01090)

Substrates
  L-leucine; 2-oxoglutarate

Products
  4-methyl-2-oxopentanoate; L-glutamate

Pathways
  Cysteine and methionine metabolism (map00270)
  Valine, leucine and isoleucine degradation (map00280)
  Valine, leucine and isoleucine biosynthesis (map00290)
  Pantothenate and CoA biosynthesis (map00770)
  Glucosinolate biosynthesis (map00966)
  Metabolic pathways (map01100)
  Biosynthesis of secondary metabolites (map01110)

Comment
  Also acts on L-isoleucine and L-valine, and thereby differs from EC 2.6.1.6, leucine transaminase, which does not. It also differs from EC 2.6.1.66, valine---pyruvate transaminase.

Orthologs
  branched-chain amino acid aminotransferase (ilvE, K00826): human BCAT1, BCAT2; budding yeast BAT1, BAT2; Arabidopsis BCAT-1, BCAT-2, BCAT7, AT1G50110, BCAT3, ATBCAT-5; E. coli ilvE

History
  EC 2.6.1.42 created 1972

References
  Aki K et al. Transaminases of branched chain amino acids. IV. Purification and properties of two enzymes from rat liver. Biochim Biophys Acta 159:276-84 (1968) PMID:4968655
  Aki K et al. Transaminase of branched chain amino acids. VI. Purification and properties of the hog brain enzyme. J Biochem (Tokyo) 65:539-44 (1969) PMID:4979711
  Ichihara A and Koyama E. Transaminase of branched chain amino acids. I. Branched chain amino acids-alpha-ketoglutarate transaminase. J Biochem (Tokyo) 59:160-9 (1966) PMID:5943594
  Taylor RT and Jenkins WT. Leucine aminotransferase. II. Purification and characterization. J Biol Chem 241:4396-405 (1966) PMID:5922965
  RUDMAN D and MEISTER A. Transamination in Escherichia coli. J Biol Chem 200:591-604 (1953) PMID:13034817
